salicyl alcohol
Rattus norvegicus, Comparative Toxicogenomics Database, MeSH C010631

Interactions in context:
- salicyl alcohol inhibits the reaction [2,2'-azobis(2-amidinopropane) results in decreased activity of SOD2 protein] (PMID 19665455)
